AURKAIP1 (aurora kinase A interacting protein 1)
Signalling relations curated in SPIKE. Organism: Homo sapiens.

Interacts with: AURKA (Y2H) [PMID 17145710]